LHX8
Type: protein
Organism: Homo sapiens
Identifier: Q68G74
Protein name: LIM/homeobox protein Lhx8

Curated causal relations that act on it:
1. SOHLH1 (Spermatogenesis- and oogenesis-specific basic helix-loop-helix-containing protein 1) increases the expression of LHX8 by transcriptional regulation.
  Evidence (PMID 16690745; Homo sapiens, HEK-293 cell): Cotransfection of a mouse Sohlh1 expression vector with E box-containing promoter regions of mouse Lhx8, Zp1, and Zp3 fused to luciferase resulted in significant transactivation . Mutation of the E box sequences abolished SOHLH1-dependent stimulation. Thus, Lhx8, Zp1, and Zp3 are likely direct downstream target genes of SOHLH1 through the E box elements in their promoters.